Possible Homo sapiens genes, matched automatically to the figure's text: BATF3, HIF1A, RPS6KB2, MAP2K6, MAP2K3, PPP3R1, TLR2, RPS6KB1, PPP3CA, NFATC1, AKT2, TIRAP, MAPK14, PIK3R3, IKBKG, AKT1, TLR4, MYD88, PPP3CC, PPP3CB, PIK3CB, JUN, MAPK3, RELA, IKBKB, JAK1, PIK3R1, STAT1, CHUK, TICAM1, NFKBIB, PLCG1, EGF, BATF2, KRAS, PIK3CA, NFKBIA, PTPN11, ZAP70, JAK2, NFKBIE, HRAS, PRKCQ, CD3D, CD3E, PTPN6, LAT, IFNGR1, CSNK2A2, CD247
Possible Mus musculus genes, matched automatically to the figure's text: Batf3, Hif1a, Rps6kb2, Map2k6, Map2k3, Ppp3r1, Tlr2, Rps6kb1, Ppp3ca, Nfatc1, Akt2, Tirap, Mapk14, Pik3r3, Ikbkg, Akt1, Tlr4, Myd88, Ppp3cc, Ppp3cb, Pik3cb, Jun, Mapk3, Rela, Ikbkb, Jak1, Pik3r1, Stat1, Chuk, Ticam1, Nfkbib, Plcg1, Egf, Batf2, Kras, Pik3ca, Nfkbia, Ptpn11, Zap70, Jak2, Nfkbie, Hras, Prkcq, Cd3d, Cd3e, Ptpn6, Lat, Ifngr1, Csnk2a2, Cd247

Caption: Protein-protein interaction (PPI) network for the 50 differentially expressed genes (DEGs) associated with the PD-L1 expression and the PD-1 checkpoint pathway in cancer.
Paper: Bioinformatic analysis of differentially expressed genes and pathways in idiopathic pulmonary fibrosis. Nana Li, et al. Ann Transl Med. 2021 Sep;9(18):1459. PMC8506768, F4
Pathway figure: Bioinformatic analysis of differentially expressed genes and pathways in idiopathic pulmonary fibrosis
